Equation: 2-hydroxyphytanoyl-CoA = 2,6,10,14-tetramethylpentadecanal + formyl-CoA
Participants:
- 2-hydroxyphytanoyl-CoA [2-hydroxyphytanoyl-CoA(4−)]: CHEBI:57334; formula C41H70N7O18P3S, charge -4; SMILES CC(C)CCCC(C)CCCC(C)CCCC(C)C(O)C(=O)SCCNC(=O)CCNC(=O)[C@H](O)C(C)(C)COP(=O)([O-])OP(=O)([O-])OC[C@H]1O[C@@H](n2cnc3c(N)ncnc32)[C@H](O)[C@@H]1OP(=O)([O-])[O-]
- 2,6,10,14-tetramethylpentadecanal [pristanal]: CHEBI:49189; formula C19H38O, charge 0; SMILES CC(C)CCCC(C)CCCC(C)CCCC(C)C=O
- formyl-CoA [formyl-CoA(4−)]: CHEBI:57376; formula C22H32N7O17P3S, charge -4; SMILES CC(C)(COP(=O)([O-])OP(=O)([O-])OC[C@H]1O[C@@H](n2cnc3c(N)ncnc32)[C@H](O)[C@@H]1OP(=O)([O-])[O-])[C@@H](O)C(=O)NCCC(=O)NCCSC=O
Reaction SMILES (left to right): CC(C)CCCC(C)CCCC(C)CCCC(C)C(O)C(=O)SCCNC(=O)CCNC(=O)[C@H](O)C(C)(C)COP(=O)([O-])OP(=O)([O-])OC[C@H]1O[C@@H](N2C=NC3=C2N=CN=C3N)[C@H](O)[C@@H]1OP(=O)([O-])[O-]>>CC(C)CCCC(C)CCCC(C)CCCC(C)C=O.[H]C(=O)SCCNC(=O)CCNC(=O)[C@H](O)C(C)(C)COP(=O)([O-])OP(=O)([O-])OC[C@H]1O[C@@H](N2C=NC3=C2N=CN=C3N)[C@H](O)[C@@H]1OP(=O)([O-])[O-]
Status: approved, chemically balanced.
Specific form of: a 2-hydroxy-3-methyl fatty acyl-CoA = a 2-methyl-branched fatty aldehyde + formyl-CoA (RHEA:25375)

Enzymes curated in Swiss-Prot (3 proteins, 3 organisms):
- Homo sapiens (Human): HACL1 (Q9UJ83; physiological direction left-to-right; experimental; PMID:28289220)
- Mus musculus (Mouse): Hacl1 (Q9QXE0; physiological direction left-to-right; by similarity)
- Rattus norvegicus (Rat): Hacl1 (Q8CHM7; physiological direction left-to-right; by similarity)

Literature: PMID:10468558, PMID:15644336

Enzyme classification: EC 4.1.2.63, 2-hydroxyacyl-CoA lyase
Gene Ontology function: GO:0106376 2-hydroxyphytanoyl-CoA lyase activity
Cross-references: Reactome R-HSA-389611.3; MetaCyc RXN-14104
Rhea entry RHEA:25355.
